MNXR172013: reaction in the MetaNetX namespace

Reaction: a medium-chain fatty acyl-AMP (MNXM1089388) + holo-[ACP] (MNXM1091285) = a medium-chain fatty acyl-[ACP] (MNXM1090503) + AMP (MNXM728294)
Not balanced or not checked.

The same reaction in each source database:
- Rhea 63636: a medium-chain fatty acyl-AMP + holo-[ACP] = a medium-chain fatty acyl-[ACP] + AMP + H(+)
